A biochemical reaction

Equation
Orthophosphoric monoester + H2O <=> Alcohol + Orthophosphate

Compounds
H2O (C00001, H2O)
Orthophosphate (C00009, H3PO4)
Alcohol (C00069, HOR)
Orthophosphoric monoester (C01153, H2PO4R)

Substrate-product pairs
Alcohol / Orthophosphoric monoester (RC00338)

Name of this reaction: phosphate-monoester phosphohydrolase
KEGG reaction R00626

Enzymes
alkaline phosphatase (EC 3.1.3.1)
acid phosphatase (EC 3.1.3.2)

Comment
general reaction

Cross-references
RHEA: 15020
